Operon: fadE
Species: Escherichia coli K-12 MG1655
Database: RegulonDB 14.5
Location: 240859-243303, reverse strand
Promoter sequences: the transcription start is the capital letter

Genes in order:
1. fadE (b0221): acyl-CoA dehydrogenase

Transcription units:
- fadE, from promoter fadEp, start -103 from fadE, sequence ggtgctatgaccaggactttttgacctgaagtgcggataaaaacagcaacaatgtgagctTtgttgtaattatattgtaaa; repressed by ArcA-phosphorylated, FadR. Weak evidence, PMID 16734787.
